Increase, Cell injury/death leads to Decrease, Growth
Key event relationship 2767, AOP-Wiki
Upstream event: Increase, Cell injury/death
Downstream event: Decrease, Growth

Taxa (evidence): humans (moderate), mammals (moderate), fish (moderate), crustaceans (moderate), green algae (moderate)
Life stages: All life stages (moderate)
Sex: Unspecific (moderate)

Part of:
- Uncoupling of oxidative phosphorylation leading to growth inhibition via ATP depletion associated cell death (AOP 264)
- Uncoupling of oxidative phosphorylation leading to growth inhibition via increased cytosolic calcium (AOP 265)
- Uncoupling of oxidative phosphorylation leading to growth inhibition via decreased Na-K ATPase activity (AOP 266)
- Uncoupling of oxidative phosphorylation leading to growth inhibition via mitochondrial swelling (AOP 268)
- Increase in reactive oxygen species leading to growth inhibition via oxidative DNA damage and cell death (AOP 325)
- Increase in reactive oxygen species leading to growth inhibition via lipid peroxidation and cell death (AOP 331)
- Increase in reactive oxygen species leading to growth inhibition via protein oxidation and cell death (AOP 333)
- Excessive reactive oxygen species leading to growth inhibition via protein oxidation and cell injury/death (AOP 596)
- Excessive reactive oxygen species leading to growth inhibition via fatty acid oxidation and cell injury/death (AOP 599)
- ROS formation leading to growth inhibition modulated by the Keap1–Nrf2 antioxidant response (AOP 647)

Description:
This KER describes the causal and predictive relationship whereby an increase in cell injury and/or cell death leads to a decrease in growth. The upstream KE, cell injury/death, represents loss of cellular viability or severe cellular damage resulting in apoptosis, necrosis, or other forms of lethal cellular injury. The downstream KE, decreased growth, represents reduced accumulation of biomass, body size, length, cell density, tissue mass, or other growth-related endpoints at organ, organism, or population levels. The biological logic of the KER is that growth requires a positive balance between production of new cellular material and loss of existing cells. When cell injury/death is sufficiently frequent, persistent, or spatially distributed across growth-relevant tissues, net cell accumulation is reduced and tissue or organismal growth is impaired. In unicellular systems, increased cell death directly reduces viable cell density and biomass accumulation. In multicellular organisms, the relationship depends on the affected tissue, the ability to compensate through proliferation or regeneration, and the timing of injury relative to developmental or growth windows.
This relationship is not intended to imply that all decreases in growth are caused by cell death. Growth can also decrease through reduced cell proliferation, altered energy allocation, endocrine disruption, nutrient limitation, or developmental delay without overt lethality. Rather, the KER applies when increased cell injury/death is of sufficient magnitude or duration to reduce the viable cellular pool needed for growth or to damage growth-relevant tissues. Within the ROS-growth AOP network, this KER provides a terminal convergence relationship for pathways in which oxidative stress, DNA strand breaks, or ATP depletion produce cytotoxicity that contributes to reduced growth.

Evidence collection:
Evidence for this KER was assembled using the same AI-human hybrid strategy applied across the ROS-growth AOP network. Initial evidence identification used AOP-Wiki relationship and key event mapping, prior ROS-growth concordance tables, and targeted literature searches. Search terms combined upstream and downstream concepts such as “cell death”, “cell injury”, “cytotoxicity”, “apoptosis”, “necrosis”, “viability”, “growth inhibition”, “growth retardation”, “developmental delay”, “biomass”, “cell density”, “condition index”, and “organism growth”, together with taxa and stressor terms including algae, Daphnia, copepod, bivalve, fish embryo, mammalian embryo, paraquat, cadmium, methanol, rotenone, gamma radiation, and oxidative stress. AOP-Wiki was consulted to confirm that Relationship 2767 links Event 55 to Event 1521 and to identify related AOP reuse contexts.
Candidate studies were prioritized when they measured both cell injury/death and a growth-related outcome in the same biological system, reported dose or concentration and exposure duration, or provided information relevant to temporal, dose-response, or incidence concordance. Large language model assistance was used only as an auxiliary screening and structuring tool to extract study metadata, identify potentially relevant endpoints, and prioritize records for expert review. Final inclusion decisions, interpretation of endpoints, and weight-of-evidence judgments were made by manual expert curation against the original article text. Mechanistic reviews were used to support biological plausibility, while primary experimental studies were used preferentially to support empirical concordance.

Biological plausibility:
Overall call: High. Growth at the level of a tissue, organ, organism, or cell population depends on net accumulation of cells and cellular biomass. Increased cell death directly lowers the number of viable cells and can reduce tissue mass, disrupt morphogenesis, or impair the capacity for biomass accumulation. This relationship is strongly supported by developmental and cell-size control principles showing that final tissue and organism size depend on the balance among cell growth, cell division, and cell death (Conlon and Raff, 1999). In embryos and developing organisms, excessive cell death can reduce cell number available for organ formation and growth, whereas in unicellular populations and cell cultures, cytotoxicity directly reduces viable cell density. The KER is therefore mechanistically plausible across taxa, although the magnitude of growth impairment depends on the tissue affected, compensatory proliferation, regeneration, and exposure duration.

Empirical evidence:
Overall call: Moderate. Empirical support is moderate because multiple studies report concordance between cell injury/death and growth-related effects, but the evidence is heterogeneous and not always designed specifically to test this KER. In several systems, cell injury/death and growth inhibition are measured at different time points, and growth can be affected by mechanisms other than cell death. Nevertheless, the available data support the expected direction of effect across algae, fish embryos, mollusks, and mammalian embryo models.
Biological system | Stressor / context | Upstream evidence: cell injury/death | Downstream evidence: decreased growth | Concordance interpretation | Reference
Chlamydomonas reinhardtii | Paraquat | Loss of membrane integrity measured by SYTOX Green; cell death observed at approximately 0.5 uM after 24 h. | Reduced cell density/growth after 72 h; growth LOEC approximately 0.1 uM and EC50 approximately 0.26 uM. | Partial temporal and endpoint concordance. Growth effects occurred at or below cytotoxicity thresholds, indicating that cell death contributes but is not the only driver of growth inhibition. | Jamers and De Coen, 2010
Chlamydomonas reinhardtii | Paraquat and herbicides | SYTOX Green cell death observed with paraquat; cell injury occurred alongside ATP depletion and other stress endpoints. | Assay system reported reduced growth/cell density and multiple mechanistic endpoints following herbicide exposure. | Supports association between cytotoxicity and reduced population growth, but includes multiple parallel mechanisms. | Nestler et al., 2012
Mouse and rat whole-embryo culture | Methanol | Cell death markedly elevated in embryos at growth-relevant concentrations. | Mouse and rat embryo growth reduction observed in exposed cultures. | Supports developmental concordance between increased embryonic cell death and growth impairment, with species differences in sensitivity. | Abbott et al., 1995
Eastern oyster, Crassostrea virginica | Cadmium and temperature interaction | Hemocyte mortality, lysosomal destabilization, and cellular energy disruption observed under cadmium stress. | Reduced condition index and increased mortality under combined cadmium and elevated temperature. | Supports linkage between cellular injury and reduced growth/condition, although growth is modified by temperature and energy budget effects. | Sokolova et al., 2005; Cherkasov et al., 2006
Fish embryos and juveniles | Rotenone | Histological lesions and tissue injury observed at low concentrations. | Developmental delay and growth-related impairment reported after short-term exposure. | Supports association between cellular/tissue injury and developmental growth impairment; direct measurement of cell death was limited. | Melo et al., 2015
Marine copepod, Paracyclopina nana | Gamma radiation | Radiation induced oxidative stress and impaired survival/development. | Growth retardation and failure of nauplii to develop to adults observed. | Supports an adverse sequence from stress-induced cellular injury to growth retardation, although cell death was not always measured directly. | Won and Lee, 2014

Uncertainties and inconsistencies:
The main uncertainty is that decreased growth is an integrative endpoint and can arise through several mechanisms that do not require overt cell death. Reduced proliferation, ATP depletion, endocrine disruption, altered energy allocation, nutrient limitation, delayed development, or behavioral effects can all reduce growth. For this reason, cell injury/death should be interpreted as a sufficient but not always necessary contributor to decreased growth. A second uncertainty is that many studies measure cytotoxicity and growth at different times or in different tissues, which limits direct evaluation of temporal concordance. In some algal studies, growth inhibition occurs at lower concentrations than overt cell death, suggesting that non-lethal impairment of proliferation, photosynthesis, or energy metabolism may precede cell death. Conversely, mild or localized cell injury may be compensated by repair or proliferation and may not lead to measurable growth reduction. These uncertainties support a moderate, rather than high, empirical call for this KER.

Known modulating factors:
Modulating factor | Relevant details | Effect on the KER | Supporting references
Developmental stage | Embryonic and larval stages, rapid growth phases | Increases sensitivity because rapid tissue growth requires high net cell accumulation; cell death during development can disproportionately impair growth. | Abbott et al., 1995; Conlon and Raff, 1999
Tissue regenerative capacity | Capacity for compensatory proliferation or tissue repair | Reduces probability that cell death will translate into growth impairment when surviving cells can replace lost cells. | Conlon and Raff, 1999
Exposure duration and timing | Acute versus chronic exposures; timing relative to growth window | Longer or developmentally timed exposures increase probability of growth effects from cell loss. | Jamers and De Coen, 2010; Melo et al., 2015
Energy and nutritional status | Energy budget, food availability, metabolic reserve | Can increase or decrease impact of cell death on growth by altering compensatory capacity and resource allocation. | Sokolova, 2013; Cherkasov et al., 2006
Environmental stressors | Temperature, oxygen availability, salinity, co-exposures | Can amplify cytotoxicity or reduce compensatory growth responses, modifying downstream growth effects. | Cherkasov et al., 2006; Won and Lee, 2014

Quantitative understanding:
Overall call: Low to moderate. Quantitative understanding is limited because the relationship between cell injury/death and growth depends on the proportion of cells affected, tissue location, developmental timing, compensatory proliferation, regenerative capacity, and organismal energy allocation. At a conceptual level, the linkage is quantitative: growth rate reflects the balance between biomass accumulation and biomass or cell loss, so increasing the frequency or magnitude of cell death should reduce net growth if cell replacement or compensatory growth is insufficient. However, few studies provide response-response models that predict growth reduction from a measured degree of cell injury/death across taxa or stressors.

Response-response relationship:
In cell populations and unicellular organisms, the quantitative relationship can be relatively direct because viable cell density is part of the growth measurement. In multicellular organisms, the relationship is less direct because growth can continue despite localized cell death if compensatory proliferation or tissue repair occurs. Some data show concordance between cytotoxicity and growth inhibition, but these data are generally insufficient to define universal thresholds. Therefore, quantitative understanding should be considered low to moderate for broad AOP-Wiki application, with higher confidence possible for specific model systems where cell viability and growth rate are measured in the same assay and time course.

Taxonomic applicability:
The KER is applicable to biological systems in which growth depends on maintenance or expansion of viable cell number or biomass. This includes unicellular populations, developing embryos, juvenile organisms, growing tissues, and adult organisms in which tissue condition or somatic growth is assessed. Taxonomic applicability is broad across eukaryotes, but empirical support is strongest for algae, aquatic invertebrates, mollusks, fish, and mammalian embryo or cell models. The KER is not sex-specific, but sex, endocrine status, life stage, and environmental context may modulate sensitivity. The relationship is most relevant when cell injury/death is sufficiently extensive, sustained, or located in growth-relevant tissues. It is less predictive when growth is reduced by upstream mechanisms that suppress proliferation or metabolism without substantial cell death.

References:
Abbott, B. D., Harris, M. W., & Birnbaum, L. S. (1995). Cell death in rat and mouse embryos exposed to methanol in whole embryo culture: Evaluation of the role of the p53 tumor suppressor gene. Teratogenesis, Carcinogenesis, and Mutagenesis, 15(3), 147–169.
Cherkasov, A. S., Biswas, P. K., Ridings, D. M., Ringwood, A. H., & Sokolova, I. M. (2006). Effects of acclimation temperature and cadmium exposure on cellular energy budgets in the marine mollusk Crassostrea virginica: Linking cellular and mitochondrial responses. Journal of Experimental Biology, 209(7), 1274–1284.
Conlon, I., & Raff, M. (1999). Size control in animal development. Cell, 96(2), 235–244.
Jamers, A., & De Coen, W. (2010). Effect assessment of the herbicide paraquat on a green alga using differential gene expression and biochemical biomarkers. Environmental Toxicology and Chemistry, 29(4), 893–901.
Knops, M., Altenburger, R., & Segner, H. (2001). Alterations of physiological energetics, growth and reproduction of Daphnia magna under toxicant stress. Aquatic Toxicology, 53(2), 79–90.
Melo, K. M., Oliveira, R., Grisolia, C. K., Domingues, I., Pieczarka, J. C., de Souza Filho, J., & Nagamachi, C. Y. (2015). Short-term exposure to low doses of rotenone induces developmental, biochemical, behavioral, and histological changes in fish. Environmental Science and Pollution Research, 22(18), 13926–13938.
Nestler, H., Groh, K. J., Schönenberger, R., Eggen, R. I. L., & Suter, M. J.-F. (2012). Multiple-endpoint assay provides a detailed mechanistic view of responses to herbicide exposure in Chlamydomonas reinhardtii. Aquatic Toxicology, 110–111, 214–224.
Organisation for Economic Co-operation and Development (OECD). (2018). Users’ handbook supplement to the guidance document for developing and assessing adverse outcome pathways. OECD Series on Adverse Outcome Pathways No. 1. OECD Publishing, Paris.
Organisation for Economic Co-operation and Development (OECD). (2021). Guidance document for the scientific review of adverse outcome pathways. OECD Series on Testing and Assessment No. 344. OECD Publishing, Paris.
Sokolova, I. M. (2013). Energy-limited tolerance to stress as a conceptual framework to integrate the effects of multiple stressors. Integrative and Comparative Biology, 53(4), 597–608.
Sokolova, I. M., Sokolov, E. P., & Ponnappa, K. M. (2005). Cadmium exposure affects mitochondrial bioenergetics and gene expression of key mitochondrial proteins in the eastern oyster Crassostrea virginica Gmelin (Bivalvia: Ostreidae). Aquatic Toxicology, 73(3), 242–255.
Won, E. J., & Lee, J. S. (2014). Gamma radiation induces growth retardation, impaired egg production, and oxidative stress in the marine copepod Paracyclopina nana. Aquatic Toxicology, 150, 17–26.